Organism: Escherichia coli str. K-12 substr. MG1655
Source: Abasy Atlas

Activated targets (1):
- mntP (b1821), manganese export protein: weak evidence

Repressed targets (4):
- rybA, RybA small RNA: weak evidence
- mntH (b2392), Mn2+ / Fe2+: H+ symporter MntH: strong evidence
- mntS (b4705), small protein MntS: weak evidence
- dps (b0812), stationary phase nucleoid protein that sequesters iron and protects DNA from damage: weak evidence

Regulon: mntR regulon
Regulator gene: b0817, DNA-binding transcriptional dual regulator MntR
